Pathway figure: Polyamine degradation pathway via fetal bovine serum amine oxidase
Paper: Changes in Whole Blood Polyamine Levels and Their Background in Age-Related Diseases and Healthy Longevity. Kuniyasu Soda, et al. Biomedicines. 2023 Oct;11(10). PMC10604715, F4

Caption: Polyamine degradation pathway via fetal bovine serum amine oxidase. BSAO in ruminant sera such as bovine serum catalyzes the oxidation of spermine and spermidine to spermidine and putrescine, respectively. The acrolein produced in this process is very toxic and can cause cell damage and death. Abbreviation: BSAO, bovine serum amine oxidase.
